“Weird” Mitochondrial Fatty Acid Oxidation as a Metabolic “Secret” of Cancer
A “Weird” Mitochondrial Fatty Acid Oxidation as a Metabolic “Secret” of Cancer. Zhivko Zhelev, et al. Oxid Med Cell Longev. 2022;2022:2339584. PMC8847026, F5

Antagonism between mFAO and glycolysis and accumulation of acetyl-CoA from fatty acid oxidation (adapted according to De Oliveira and Liesa []). Overactivated mitochondrial β-oxidation inhibits glycolysis and may also suppress the Krebs cycle. The main consequences are increased mitochondrial ratios of NADH/NAD+, acetyl-CoA/CoA, ATP/ADP, as well as citrate accumulation in the mitochondria. The green arrows indicated the expressed pathway. The gray arrows indicate the suppressed pathway. The red blunt ends indicate the inhibition of a particular enzyme. ACC1 and ACC2: acetyl-CoA carboxylases 1 and 2; ACLY: ATP citrate lyase; AMPK: 5′AMP-activated protein kinase (dephosphorylated state); CIC: mitochondrial citrate carrier; CTP1 and CTP2: carnitine palmitoyl transferases 1 and 2; F6P: fructose-6-phosphate/fructose-1,6-bisphosphate; G6P: glucose-6-phosphate; GAP: glyceraldehyde-3-phosphate; a-KG: a-ketoglutarate; MCD: malonyl-CoA decarboxylase; MPC: mitochondrial pyruvate carrier; OAA: oxaloacetate; PDH: pyruvate dehydrogenase; PC: pyruvate carboxylase; PFK1: phosphofructokinase-1; PEP: phosphoenolpyruvate; PK: pyruvate kinase; Succ: succinate.
